One subsystem of iCHOv1_DG44, a genome-scale metabolic model of Cricetulus griseus: 2 reactions.
The model file names no subsystems; reactions are grouped by the subsystem or pathway that their identifiers have in BiGG, VMH, KEGG or MetaCyc, so a group may be only a fragment of its pathway.

1. Adenosine kinase
   Adenosine + GTP → AMP + GDP + H+  (cytosol)

2. Adenosine kinase
   Adenosine + DGTP → AMP + DGDP + H+  (cytosol)

Subsystem: Purine synthesis